Late competence

Functional roles, each with the reactions it catalyses.

Late competence protein ComER, proline oxidase (EC 1.5.1.2)
  NADPH + 2 H+ + 1-Pyrroline-5-carboxylate => NADP + L-Proline (rxn00931)

Class: DNA Metabolism > DNA uptake, competence